Caption: Proposed biosynthetic pathway of ATR dimer and A2E. ATR that is released from opsin upon photoisomerization of 11-cis-retinal reacts with PE to produce the N-retinyl-phosphatidylethanolamine (NRPE) SB. Both ATR dimer and A2-PE may form from the same tautomer x arising from a [1,6] H-shift of NRPE (). Tautomer x can form an iminium ion with a second ATR according to path a, and after 6 π-aza electrocyclization and autooxidation, A2-PE is formed. Conversely, in path b, C20 of NRPE reacts with C13 of free ATR in a Michael-type addition, followed by a Mannich reaction to close the ring, and elimination of the amino group of PE, yielding the ATR dimer.
Paper: Isolation and characterization of a retinal pigment epithelial cell fluorophore: An all-trans-retinal dimer conjugate. Nathan E. Fishkin, et al. Proc Natl Acad Sci U S A. 2005 May 17;102(20):7091-7096. PMC1129110, F10
Pathway figure: Proposed biosynthetic pathway of ATR dimer and A2E
